foxp3a (ZFIN:ZDB-GENE-061116-2)
GO-CAM causal activity model. Organism: Danio rerio.

Annotated activities:
- foxp3a acts causally upstream of or within regulation of T cell proliferation [mutant phenotype: PMID 28365195]